27-O-Demethyl-rifamycin SV (cpd10425) in ModelSEED biochemistry

formula C36H44NO12, charge -1, mass 682.0; SMILES CC(=O)O[C@H]1[C@H](C)[C@H](O)[C@H](C)[C@@H](O)[C@@H](C)/C=C/C=C(/C)C(=O)Nc2cc(O)c3c4c(c(C)c([O-])c3c2O)O[C@](C)(O/C=C/[C@H](O)[C@H]1C)C4=O; InChIKey OBIXNJCNRZELPA-FFICIXETSA-M

Synonyms: (2S,12Z,14E,16S,17S,18R,19R,20R,21S,22R,23S,24E)-21-(acetyloxy)-6,9,17,19,23-pentahydroxy-2,4,12,16,18,20,22-heptamethyl-1,11-dioxo-1,2-dihydro-2,7-(epoxypentadeca[1,11,13]trienoimino)naphtho[2,1-b]furan-5-olate; 27-O-Demethylrifamycin SV; 27-O-demethylrifamycin SV

KEGG C14727; MetaCyc CPD-10237; ChEBI 84572

Formed in:
- Demethyl-desacetyl-rifamycin SV => 27-O-Demethyl-rifamycin SV (rxn04804)
- Acetyl-CoA + Demethyl-desacetyl-rifamycin SV <=> CoA + 27-O-Demethyl-rifamycin SV (rxn39784)
Consumed in:
- 27-O-Demethyl-rifamycin SV <=> Rifamycin (rxn04805, EC 2.1.1.-)
- S-Adenosyl-L-methionine + 27-O-Demethyl-rifamycin SV <=> S-Adenosyl-homocysteine + H+ + Rifamycin (rxn39785, EC 2.1.1.315)